mycothiol:NAD+ oxidoreductase
KEGG reaction R05715

Equation
2 Mycothiol + NAD+ <=> Mycothione + NADH + H+

Compounds
NAD+ (C00003, C21H28N7O14P2)
NADH (C00004, C21H29N7O14P2)
H+ (C00080, H)
Mycothiol (C06717, C17H30N2O12S)
Mycothione (C11502, C34H58N4O24S2)

Substrate-product pairs
NAD+ / NADH (RC00001)
Mycothiol / Mycothione (RC00011)

Enzymes
mycothione reductase (EC 1.8.1.15)

Comment
see R05716 (NADPH)
Same as: R06289

Cross-references
RHEA: 12692
